indole-3-acetate biosynthesis IV (bacteria)

Source: MetaCyc pathway diagram

Processes:
1. H2O + (indole-3-yl)acetonitrile => (indol-3-yl)acetamide
   catalysed by: Nit2; Nit3; Nit1; nitrile hydratase
2. (indol-3-yl)acetamide + H2O => (indol-3-yl)acetate + ammonium
   catalysed by: indoleacetamide hydrolase; At1g08980 [cytoplasm]; IaaH; AmiE

Identifier: PWY-5025
